# Encequidar (USAN/INN)
KEGG drug D11782

## Properties
Formula: C38H36N6O7
Exact mass: 688.2645
Mol weight: 688.7284

## Efficacy
Antineoplastic, P-Glycoprotein inhibitor

## Targets
ABCB1 (CD243)

## Pathways of the targets
ABC transporters (hsa02010)

## Classification
Target-based classification of drugs > Enzymes > Hydrolases (EC3) > ATPase > ABCB1 (CD243)

## Comment
Cancer multidrug resistance modulator that facilitates oral absorption of chemotherapies
Chemical structure group: DG03103

## Cross-references
CAS: 849675-66-7
PubChem: 405226648
